LINC00313 (Homo sapiens): relations recorded in Comparative Toxicogenomics Database

LINC00313 is affected by 4,4'-sulfonyldiphenol [PMID 30616060]; benzo[a]pyrene [PMID 32234424]; cisplatin [PMID 27392435]; diazinon [PMID 22964155]; propofol [PMID 35238236]; valproic acid [PMID 29154799].